mir430d (ZFIN:ZDB-MIRNAG-050609-29)
GO-CAM causal activity model. Organism: Danio rerio.

Annotated activities:
- ZDB-MIRNAG-050609-29 has no recorded molecular function [GO_REF:0000015]
- ZDB-MIRNAG-050609-29 acts causally upstream of or within miRNA-mediated post-transcriptional gene silencing [PMID 15774722]
Other statements:
- ZDB-MIRNAG-050609-29 has no recorded location [GO_REF:0000015]